Relations of Homo sapiens MIR4715 in Comparative Toxicogenomics Database, through Pathway Commons

MIR4715 is affected by alternariol [PMID 28007639].